A KEGG ortholog group

## Reactions catalysed
  Dihydrozeatin + UDP-glucose <=> Dihydrozeatin-O-glucoside + UDP (R08076)

## Pathways
  Zeatin biosynthesis (map00908)
  Biosynthesis of secondary metabolites (map01110)

## Functional classification
  KEGG Orthology (KO) > Brite Hierarchies > Protein families: metabolism > Glycosyltransferases
  Glycosyltransferases > Others > Hydrophobic molecule

Name of this ortholog: UDP-glucosyltransferase 85A
KEGG ortholog K23452
Symbol: UGT85A
EC: 2.4.1.-

## Genes in model organisms
  Arabidopsis thaliana (thale cress): UGT85A7, UGT85A2, UGT85A5, UGT85A3, UGT85A1, UGT85A4

## Cross-references
  CAZy: GT1

## References
  Hou B et al. N-glucosylation of cytokinins by glycosyltransferases of Arabidopsis thaliana. J Biol Chem 279:47822-32 (2004) PMID:15342621
